Organism: Homo sapiens
Category: Drug Action

Compounds and other labels in the diagram
Primaquine

Pathway: Primaquine Drug Metabolism Action Pathway (PW145178)